glutathione peroxidase
Rhea reaction RHEA:16833

Enzyme classification: EC 1.11.1.9, glutathione peroxidase
Equation: 2 glutathione + H2O2 = glutathione disulfide + 2 H2O
Left side:
- 2 x glutathione [glutathionate(1−)]: CHEBI:57925; formula C10H16N3O6S, charge -1; SMILES [NH3+][C@@H](CCC(=O)N[C@@H](CS)C(=O)NCC(=O)[O-])C(=O)[O-]
- H2O2 [hydrogen peroxide]: CHEBI:16240; formula H2O2, charge 0; SMILES OO
Right side:
- glutathione disulfide [glutathione disulfide(2−)]: CHEBI:58297; formula C20H30N6O12S2, charge -2; SMILES [NH3+][C@@H](CCC(=O)N[C@@H](CSSC[C@H](NC(=O)CC[C@H]([NH3+])C(=O)[O-])C(=O)NCC(=O)[O-])C(=O)NCC(=O)[O-])C(=O)[O-]
- 2 x H2O [water]: CHEBI:15377; formula H2O, charge 0; SMILES O
Reaction SMILES (left to right): [NH3+][C@@H](CCC(=O)N[C@@H](CS)C(=O)NCC(=O)[O-])C(=O)[O-].[NH3+][C@@H](CCC(=O)N[C@@H](CS)C(=O)NCC(=O)[O-])C(=O)[O-].[H]OO[H]>>[NH3+][C@@H](CCC(=O)N[C@@H](CSSC[C@H](NC(=O)CC[C@H]([NH3+])C(=O)[O-])C(=O)NCC(=O)[O-])C(=O)NCC(=O)[O-])C(=O)[O-].[H]O[H].[H]O[H]
Status: approved, chemically balanced.
Gene Ontology function: GO:0004602 glutathione peroxidase activity
Cross-references: EcoCyc GLUTATHIONE-PEROXIDASE-RXN; MetaCyc GLUTATHIONE-PEROXIDASE-RXN; Reactome R-HSA-3323013.3; Reactome R-HSA-3341277.3; Reactome R-HSA-3341397.3; Reactome R-HSA-3343700.3; Reactome R-HSA-71676.4; KEGG R00274
Specific form of: AH2 + H2O2 = A + 2 H2O (RHEA:30275)

Enzymes curated in Swiss-Prot (77 proteins, 34 organisms):
- Chlamydomonas reinhardtii (Chlamydomonas smithii): GPX5, Glutathione peroxidase-like peroxiredoxin GPX5 (O22448; experimental; PMID:29124185); GPX, Glutathione peroxidase 1, mitochondrial (P83564; experimental; PMID:11973339)
- Escherichia coli (strain K12): btuE, Thioredoxin/glutathione peroxidase BtuE (P06610; experimental; PMID:20621065)
- Homo sapiens (Human): CP, Ceruloplasmin (P00450; physiological direction left-to-right; experimental; PMID:10481051, PMID:10508415); GPX1, Glutathione peroxidase 1 (P07203; physiological direction left-to-right; experimental; PMID:11115402, PMID:36608588); GPX2, Glutathione peroxidase 2 (P18283; physiological direction left-to-right; experimental; PMID:36608588, PMID:8428933); GPX3, Glutathione peroxidase 3 (P22352; experimental; PMID:1897960); GPX4, Phospholipid hydroperoxide glutathione peroxidase GPX4 (P36969; physiological direction left-to-right; experimental; PMID:36608588); GPX6, Glutathione peroxidase 6 (P59796; by similarity)
- Lactiplantibacillus plantarum (Lactobacillus plantarum): Glutathione peroxidase (C0HLL8; experimental; PMID:32181246)
- Mus musculus (Mouse): Gpx4, Phospholipid hydroperoxide glutathione peroxidase GPX4 (O70325; physiological direction left-to-right; experimental; PMID:12566075); Gpx1, Glutathione peroxidase 1 (P11352; physiological direction left-to-right; experimental; PMID:10754271, PMID:21420488, PMID:36608588, PMID:9126277, PMID:9712879, PMID:9195979); Gpx3, Glutathione peroxidase 3 (P46412; by similarity); Cp, Ceruloplasmin (Q61147; physiological direction left-to-right; by similarity); Gpx6, Glutathione peroxidase 6 (Q91WR8; by similarity); Gpx2, Glutathione peroxidase 2 (Q9JHC0; physiological direction left-to-right; by similarity)
- Rattus norvegicus (Rat): Gpx1, Glutathione peroxidase 1 (P04041; physiological direction left-to-right; by similarity); Cp, Ceruloplasmin (P13635; physiological direction left-to-right; by similarity); Gpx3, Glutathione peroxidase 3 (P23764; by similarity); Gpx4, Phospholipid hydroperoxide glutathione peroxidase (P36970; physiological direction left-to-right; by similarity); Gpx2, Glutathione peroxidase 2 (P83645; physiological direction left-to-right; experimental; PMID:9685647); Gpx6, Glutathione peroxidase 6 (Q64625; by similarity)
- Saccharomyces cerevisiae (strain ATCC 204508 / S288c) (Baker's yeast): GRX2, Glutaredoxin-2 (P17695; experimental; PMID:11875065); URE2, Transcriptional regulator URE2 (P23202; experimental; PMID:19321443); GRX1, Glutaredoxin-1 (P25373; experimental; PMID:11875065); GPX1, Glutathione peroxidase-like peroxiredoxin 1 (P36014; experimental; PMID:20572871, PMID:22659048)
- Sus scrofa (Pig): GPX4, Phospholipid hydroperoxide glutathione peroxidase (P36968; physiological direction left-to-right; experimental; PMID:3978121); GPX1, Glutathione peroxidase 1 (Q8MJ14; physiological direction left-to-right; by similarity)
- Arabidopsis thaliana (Mouse-ear cress): GPX2, Probable glutathione peroxidase 2 (O04922); GPX3, Probable glutathione peroxidase 3, mitochondrial (O22850); GPX4, Probable glutathione peroxidase 4 (Q8L910); GPX8, Probable glutathione peroxidase 8 (Q8LBU2); GPX5, Probable glutathione peroxidase 5 (Q9LYB4); GPX7, Putative glutathione peroxidase 7, chloroplastic (Q9SZ54)
- Bos taurus (Bovine): GPX1, Glutathione peroxidase 1 (P00435; physiological direction left-to-right; by similarity); GPX3, Glutathione peroxidase 3 (P37141; by similarity); GPX4, Phospholipid hydroperoxide glutathione peroxidase (Q9N2J2; physiological direction left-to-right; by similarity)
- Brugia malayi (Filarial nematode worm): Cuticular glutathione peroxidase (P67877)
- Brugia pahangi (Filarial nematode worm): Cuticular glutathione peroxidase (P67878)
- Caenorhabditis elegans: gpx-1, Glutathione peroxidase 1 (O02621); gpx-2, Glutathione peroxidase 2 (O62327); gpx-3, Glutathione peroxidase 3 (Q95003)
- Callithrix jacchus (White-tufted-ear marmoset) (Simia Jacchus): GPX2, Glutathione peroxidase 2 (Q0EF98; physiological direction left-to-right; by similarity); GPX1, Glutathione peroxidase 1 (Q0EF99; physiological direction left-to-right; by similarity); GPX4, Phospholipid hydroperoxide glutathione peroxidase (Q32QL6; physiological direction left-to-right; by similarity)
- Danio rerio (Zebrafish) (Brachydanio rerio): gpx8, Probable glutathione peroxidase 8 (Q7ZV14)
- Dirofilaria immitis (Canine heartworm): Glutathione peroxidase (P52033)
- Helianthus annuus (Common sunflower): GPXHA-1, Glutathione peroxidase 1 (O23970)
- Hylobates lar (Lar gibbon) (White-handed gibbon): GPX4, Phospholipid hydroperoxide glutathione peroxidase (Q4AEH1; physiological direction left-to-right; by similarity); GPX3, Glutathione peroxidase 3 (Q4AEH5; by similarity); GPX2, Glutathione peroxidase 2 (Q4AEH9; physiological direction left-to-right; by similarity); GPX1, Glutathione peroxidase 1 (Q4AEI2; physiological direction left-to-right; by similarity)
- Lactococcus lactis subsp. cremoris (strain MG1363): gpo, Glutathione peroxidase (O32770)
- Lactococcus lactis subsp. lactis (strain IL1403) (Streptococcus lactis): gpo, Glutathione peroxidase (Q9CFV1)
- Macaca fuscata fuscata (Japanese macaque): GPX4, Phospholipid hydroperoxide glutathione peroxidase (Q4AEH0; physiological direction left-to-right; by similarity); GPX3, Glutathione peroxidase 3 (Q4AEH4; by similarity); GPX2, Glutathione peroxidase 2 (Q4AEH8; physiological direction left-to-right; by similarity); GPX1, Glutathione peroxidase 1 (Q865R2; physiological direction left-to-right; by similarity)
- Molluscum contagiosum virus subtype 1 (MOCV) (MCVI): GPX1, Glutathione peroxidase (Q98234)
- Oryctolagus cuniculus (Rabbit): GPX1, Glutathione peroxidase 1 (P11909; physiological direction left-to-right; by similarity)
- Ovis aries (Sheep): CP, Ceruloplasmin (Q9XT27; physiological direction left-to-right; by similarity)
- Pan troglodytes (Chimpanzee): GPX1, Glutathione peroxidase 1 (Q0EFA0; physiological direction left-to-right; by similarity)
- Pinus pinaster (Maritime pine): Glutathione peroxidase homolog (P81087)
- Pongo pygmaeus (Bornean orangutan): GPX4, Phospholipid hydroperoxide glutathione peroxidase (Q4AEH2; physiological direction left-to-right; by similarity); GPX2, Glutathione peroxidase 2 (Q4AEI0; physiological direction left-to-right; by similarity); GPX1, Glutathione peroxidase 1 (Q4AEI3; physiological direction left-to-right; by similarity); GPX3, Glutathione peroxidase 3 (Q5RFG3; by similarity)
- Procambarus clarkii (Red swamp crayfish) (Cambarus clarkii): GPx, Glutathione peroxidase (G9JJU2; by similarity)
- Pseudomonas wisconsinensis: gpwA, Glutathione peroxidase (O08368)
- Sapajus apella (Brown-capped capuchin) (Cebus apella): GPX3, Glutathione peroxidase 3 (Q4AEH3; by similarity); GPX2, Glutathione peroxidase 2 (Q4AEH7; physiological direction left-to-right; by similarity); GPX1, Glutathione peroxidase 1 (Q4AEI1; physiological direction left-to-right; by similarity)
- Schistosoma mansoni (Blood fluke): GPX1, Glutathione peroxidase (Q00277)
- Tetraodon nigroviridis (Spotted green pufferfish) (Chelonodon nigroviridis): gpx8, Probable glutathione peroxidase 8 (Q4RSM6)
- Wuchereria bancrofti: Cuticular glutathione peroxidase (P35666)
- Xenopus laevis (African clawed frog): gpx8-b, Probable glutathione peroxidase 8-B (Q5U583); gpx8-a, Probable glutathione peroxidase 8-A (Q6IRC8)

Literature: PMID:6413205, PMID:19321443, PMID:36608588, PMID:4088069, PMID:6227287
